A KEGG ortholog group

Pathways:
  ABC transporters (map02010)

Functional classification:
  KEGG Orthology (KO) > Brite Hierarchies > Protein families: signaling and cellular processes > Transporters
  Transporters > ABC transporters, eukaryotic type > ABCC (CFTR/MRP) subfamily > ABCC1, 2, 3, 4, 5, 6, 10, 11, 12, 13 subgroups

This ortholog is ATP-binding cassette, subfamily C (CFTR/MRP), member 11.
KEGG ortholog K05671
Symbol: ABCC11

Genes in model organisms:
  Homo sapiens (human): ABCC11

Cross-references:
  TC: 3.A.1.208.13

References:
  Tammur J et al. Two new genes from the human ATP-binding cassette transporter superfamily, ABCC11 and ABCC12, tandemly duplicated on chromosome 16q12. Gene 273:89-96 (2001) doi:10.1016/s0378-1119(01)00572-8
  Chen ZS et al. Transport of bile acids, sulfated steroids, estradiol 17-beta-D-glucuronide, and leukotriene C4 by human multidrug resistance protein 8 (ABCC11). Mol Pharmacol 67:545-57 (2005) doi:10.1124/mol.104.007138
